C5x-C8y:O5x+*-*+C6a:C8y+N1x-C8y+N4x; C5x-C8y:O5x+*-*+C6a:C8y+N1x-C8y+N4x; C8y-C8x:C8y-*:C8y+N4x-C8y+N4x; C8y-C8x:C8y-*:C8y+N4x-C8y+N4x
KEGG reaction class RC02569 (atom-type changes at the reaction centre, the different atoms and the matched atoms)

## Substrate-product pairs
- 3,4-Bis(7-chloroindol-3-yl)pyrrole-2,5-dicarboxylate / Dichloroarcyriaflavin A

## Reactions
- 3,4-Bis(7-chloroindol-3-yl)pyrrole-2,5-dicarboxylate + 4 Oxygen + 4 NADH + 4 H+ <=> Dichloroarcyriaflavin A + 2 CO2 + 6 H2O + 4 NAD+ (R09567)
